O-acetyl-rhamanosyl-N-acetylglucosamyl-undecaprenyl diphosphate (cpd15410) in ModelSEED biochemistry

formula C71H115NO17P2, charge -2, mass 1315.0; SMILES CC(=O)NC1C(OP(=O)([O-])OP(=O)([O-])OC/C=C(\C)CC/C=C(\C)CC/C=C(\C)CC/C=C(\C)CC/C=C(\C)CC/C=C(\C)CC/C=C(\C)CC/C=C(\C)CC/C=C(\C)CC/C=C(\C)CCC=C(C)C)OC(CO)C(O)C1OC1OC(C)C(O)C(O)C1OC(C)=O; InChIKey WYHMIVUCEAXZMZ-LRILUZMESA-L

MetaCyc CPD0-2290; BiGG aragund

Formed in:
- Acetyl-CoA + rhamanosyl-N-acetylglucosamyl-undecaprenyl diphosphate <=> CoA + O-acetyl-rhamanosyl-N-acetylglucosamyl-undecaprenyl diphosphate (rxn09025)
Consumed in:
- UDP-glucose + O-acetyl-rhamanosyl-N-acetylglucosamyl-undecaprenyl diphosphate <=> UDP + H+ + glucosyl-O-acetyl-rhamanosyl-N-acetylglucosamyl-undecaprenyl diphosphate (rxn09028)